CD14 [extracellular region]
Signalling relations curated in SPIKE. Organism: Homo sapiens.
CD14 [extracellular region]

- Family with members: CD14